Curated chemical-gene interactions, Comparative Toxicogenomics Database
Organism: Homo sapiens

The compound results in increased expression of protein:
- GSTP1 (PMID 15863507)
- RBL2 (PMID 16936753)

Compound: clasto-lactacystin beta-lactone (MeSH C098869)
